# hsa-miR-34a-5p (part 1 of 2)

Organism: Homo sapiens
Source: miRTarBase
Content: experimentally tested microRNA to target interactions; genes are those of the organism named

Repressed targets with strong evidence (133):
- ACSL1 (acyl-CoA synthetase long chain family member 1): Reporter assay;Proteomics, Proteomics; PMID 21566225
- ACSL4 (acyl-CoA synthetase long chain family member 4): Proteomics, Reporter assay;Proteomics; PMID 21566225
- AGTR1 (angiotensin II receptor type 1): Luciferase reporter assay, qRT-PCR, Western blot (site CACUGCC, CAGAAGC); Immunoprecipitaion (IP), Luciferase reporter assay, qRT-PCR, Western blotting (site GUCUUAUAGGUUUCCACAGCCA); PMID 28073349, 33650673
- AIP (AHR interacting HSP90 co-chaperone): Immunohistochemistry, Luciferase reporter assay, qRT-PCR; PMID 25658813
- AKT1 (AKT serine/threonine kinase 1): Flow, qRT-PCR, Western blot; PMID 27073535
- ANK3 (ankyrin 3): Immunocytochemistry, Luciferase reporter assay, Western blot; PMID 25623948
- AR (androgen receptor): qRT-PCR, Western blot; PMID 23145211
- ARHGDIB (Rho GDP dissociation inhibitor beta): Western blot, Luciferase reporter assay,  (site ACACUGCCA); PMID 23349340
- ATG4A (autophagy related 4A cysteine peptidase): Flow, Immunofluorescence, In situ hybridization, qRT-PCR, Western blot; PMID 26313360
- ATG4B (autophagy related 4B cysteine peptidase): Flow, Immunofluorescence, In situ hybridization, qRT-PCR, Western blot; Luciferase reporter assay, qRT-PCR, Western blot; PMID 26313360, 26499184
- ATG4C (autophagy related 4C cysteine peptidase): Flow, Immunofluorescence, In situ hybridization, qRT-PCR, Western blot; PMID 26313360
- ATG4D (autophagy related 4D cysteine peptidase): Flow, Immunofluorescence, In situ hybridization, qRT-PCR, Western blot; PMID 26313360
- ATG5 (autophagy related 5): Flow, Immunofluorescence, In situ hybridization, qRT-PCR, Western blot; PMID 26313360
- ATG7 (autophagy related 7): Flow, Immunofluorescence, In situ hybridization, qRT-PCR, Western blot; PMID 26313360
- AXIN2 (axin 2): Luciferase reporter assay (site GCUGCCUGUAUUUGAGAGACUGCCAU, GCCCGGGGGAGUCGGCUGGAGCCGGCUGCGCU); PMID 19336450
- AXL (AXL receptor tyrosine kinase): Luciferase reporter assay, qRT-PCR, Western blot (site AGGAUCCAAGCUAAG-CACUGCCA); Reporter assay;Proteomics; ChIP-seq, Luciferase reporter assay, Microarray, qRT-PCR, Western blot; Luciferase reporter assay, qRT-PCR (site CUCUCAGGAUCCAAGCUUAGCACUGCCAC, CUCUCAGGAUCCAAGCUUAGCAUGACCAC); PMID 21814748, 21566225, 26667302, 26287733
- BAX (BCL2 associated X, apoptosis regulator): Luciferase reporter assay, Western blot (site CUCCCUGGAGCCUCCACUGCCU, CUCCCUGGAGCCUCCUUGAGUU); PMID 27610823
- BCL2 (BCL2 apoptosis regulator): Luciferase reporter assay, qRT-PCR, Western blot; Luciferase reporter assay, qRT-PCR, Western blot, Reporter assay;Western blot;qRT-PCR;Other; qRT-PCR, Western blot, Luciferase reporter assay; Luciferase reporter assay (site UCGAAUCAGCUAUUUACUGCCA); Luciferase reporter assay, Western blot, Microarray; Luciferase reporter assay, Microarray, Western blot (site CGUCGAAUCAGCUAUUUACUGCCAA); Flow, Immunoblot, Luciferase reporter assay, Reporter assay; Reporter assay;Other; qRT-PCR, Western blot (site UCGAAUCAGCUAUUUACUGCCAA); Luciferase reporter assay (site UCGAAUCAGCUAUUUACUGCCAA, UCGAAUCAGCUAUUUAGACUCAA); qRT-PCR, Western blot; Flow, QRTPCR, Western blot; Luciferase reporter assay, qRT-PCR, Western blot (site ucgaaucagcuauuu-acugccaa, ucgaauguccuauuu-aguccgaa); Luciferase reporter assay, qRT-PCR, Western blot, Microarray, Flow, Immunoblot, Reporter assay;Other, Other, Proteomics, Reporter assay;Western blot;qRT-PCR;Other, Reporter assay, QRTPCR; PMID 18803879, 19683563, 18505919, 19461653, 17914404, 17656095, 20598588, 21399894, 24565525, 23862748, 27939626, 26406332 and 7 more
- BECN1 (beclin 1): Flow, Immunofluorescence, In situ hybridization, qRT-PCR, Western blot; PMID 26313360
- BIRC5 (baculoviral IAP repeat containing 5): qRT-PCR, Western blot; Flow, qRT-PCR, Western blot; qRT-PCR, Luciferase reporter assay, Immunohistochemistry, Western blot; Flow, Luciferase reporter assay, Microarray, qRT-PCR, Western blot (site 5'AGAUGUUUCAACUGUGCUCUUGU3', 5'AGAUGUUUCAACUGACGAGAAGU3'); PMID 23264087, 24068565, 25436980, 26318298
- BMP7 (bone morphogenetic protein 7): Western blot (site cucaccaucuaagucucucacugccc); PMID 23226240
- CACNB3 (calcium voltage-gated channel auxiliary subunit beta 3): Immunocytochemistry, Luciferase reporter assay, Western blot; PMID 25623948
- CCL22 (C-C motif chemokine ligand 22): Luciferase reporter assay (site accuccgugcugucacugcca, ccagcccuccaaggcauugcu); PMID 22975373
- CCND1 (cyclin D1): qRT-PCR, Luciferase reporter assay, Western blot, Reporter assay (site UUUACAAUGUCAUAUACUGCCAU, UUUACAAUGUCAUAUAUACCUCU); Luciferase reporter assay (site UUUACAAUGUCAUAUACUGCCA); qRT-PCR, Western blot; Luciferase reporter assay, qRT-PCR, Western blot (site ACUGCC); qRT-PCR, Luciferase reporter assay, Western blot, Sequencing, Other, Reporter assay; PMID 18406353, 19461653, 20309880, 27220728, 21399894, 33748099, 18834855
- CCNE2 (cyclin E2): Luciferase reporter assay (site CAAUUCACAAGUUACACUGCCA); Luciferase reporter assay, Western blot, Microarray; Luciferase reporter assay, Western blot, Microarray, Other, PAR-CLIP, qrt-pcr; PMID 19461653, 17914404, 19815577, 20130964, 33614246
- CD24 (CD24 molecule): Immunoblot, Immunoprecipitaion, Luciferase reporter assay, qRT-PCR; PMID 23533633
- CD44 (CD44 molecule (IN blood group)): Immunohistochemistry, qRT-PCR, Western blot, Reporter assay;Other (site CCCACCAGCTAAGGACATTTCCCAGCCACTATGTGTTGTTA CTGCCA); Luciferase reporter assay, qRT-PCR, Western blot (site CCCACCAGCTAAGGACATTTCCCA, GCCACTATGTGTTGTTACTGCCA); qRT-PCR, Western blot; Flow, qRT-PCR, Western blot; Luciferase reporter assay, qRT-PCR, Western blot (site ACCAGCTAAGGACATTT); PMID 21240262, 24423412, 25572695, 27497057, 26231042, 25551284
- CDK4 (cyclin dependent kinase 4): Luciferase reporter assay (site GUGAGCAAUGGAGUGGCUGCCA); Luciferase reporter assay, Western blot, Microarray; Western blot; Luciferase reporter assay, Western blot, Microarray, Other, qRT-PCR, rna-seq; PMID 19461653, 17914404, 21128241, 19815577, 33748099, 20130964
- CDK6 (cyclin dependent kinase 6): qRT-PCR, Luciferase reporter assay, Western blot, Reporter assay (site AGCAGUGUGGAAAUUCACUGCCU, AGCAGUGUGGAAAUUAGGUGACG); Luciferase reporter assay (site UAUAACUACAUAUUGACUGCCA, GCAGUGUGGAAAUUCACUGCCU); qRT-PCR, Western blot, Luciferase reporter assay (site GAAACCGCCUAGUUUACUGUUU, UGUAAUCUCUCUGCAGCUGCCG); Luciferase reporter assay, Western blot, Microarray; Luciferase reporter assay, qRT-PCR, Western blot (site AGCAGUGUGGAAAUUCACUGCCU, UAUAACUACAUAUUGACUGCCAA); Western blot;Other; qRT-PCR, Western blot; qRT-PCR, Luciferase reporter assay, Western blot, Microarray, Other, Western blot;Other, Reporter assay, PAR-CLIP; PMID 18406353, 19461653, 19584398, 17914404, 19773441, 21240262, 23035210, 18834855, 32161722, 20130964
- CDKN2C (cyclin dependent kinase inhibitor 2C): Reporter assay;qRT-PCR; PMID 21128241
- CRTC1 (CREB regulated transcription coactivator 1): ELISA, Immunoprecipitaion, Luciferase reporter assay, Microarray, Next Generation Sequencing (NGS), qRT-PCR, Western blot; PMID 27869139
- CSF1R (colony stimulating factor 1 receptor): Luciferase reporter assay, qRT-PCR; PMID 24198819
- CXCL11 (C-X-C motif chemokine ligand 11): Luciferase reporter assay, Western blotting, Microarray, qRT-PCR, Flow cytometry, ELISA; PMID 33229509
- CXCR3 (C-X-C motif chemokine receptor 3): Luciferase reporter assay, Western blotting, Microarray, qRT-PCR, Flow cytometry, ELISA; PMID 33229509
- CYBB (cytochrome b-245 beta chain): Western blot; PMID 24393844
- DGUOK (deoxyguanosine kinase): Luciferase reporter assay (site gccuuccuugcccaccucacugccacauu); PMID 24147106
- DLL1 (delta like canonical Notch ligand 1): Luciferase reporter assay; Luciferase reporter assay (site CCGGCCGCCUGCGGCACUGCCU, AUUAGAAACACAAACACUGCCU); Luciferase reporter assay, qRT-PCR, Western blot (site CACUGCCU); PMID 14697198, 19461653, 20144220, 23327670
- DMAC2L (distal membrane arm assembly component 2 like): Luciferase reporter assay, qRT-PCR, Western blot; PMID 26385595
- E2F1 (E2F transcription factor 1): qRT-PCR, Western blot; Luciferase reporter assay, Western blot (site gCT AACCACCTCTGTGCACTGC AG); PMID 27704360, 28293146
- E2F3 (E2F transcription factor 3): Luciferase reporter assay, Western blot; Luciferase reporter assay (site AAUUAAUUUGUAAACACUGCCA); Luciferase reporter assay, Western blot, Microarray; Luciferase reporter assay, Western blot, Western blot;Other (site GCAAUUAAUUUGUAAACACUGCCA, GCAAUUAAUUUGUAAACUGACGGU); Immunoprecipitaion, Luciferase reporter assay, qRT-PCR (site CAAUUAAUUUGUAAACACUGCCA); Luciferase reporter assay, qRT-PCR, Western blot; Luciferase reporter assay, qRT-PCR, Western blot (site ACACUGCCA); Luciferase reporter assay, qRT-PCR, Western blot (site CACUGCCA); Luciferase reporter assay, Western blot, Microarray, Immunoblot, Immunohistochemistry, qRT-PCR, Immunoprecipitaion, Other, Western blot;Other, PAR-CLIP; PMID 17252019, 19461653, 17914404, 17297439, 20889924, 23954321, 28389657, 25675046, 20130964, 18942116, 18834855, 19815577
- EPHA5 (EPH receptor A5): Luciferase reporter assay, Western blot; PMID 22079638
- ERBB2 (erb-b2 receptor tyrosine kinase 2): Luciferase reporter assay, Western blot; PMID 27813227
- FKBP1B (FKBP prolyl isomerase 1B): Luciferase reporter assay; PMID 26471303
- FLOT2 (flotillin 2): Luciferase reporter assay, qRT-PCR, Western blot; PMID 25403318
- FOS (Fos proto-oncogene, AP-1 transcription factor subunit): ChIP, mRNA decay, qRT-PCR, Western blot; PMID 27513856
- FOSL1 (FOS like 1, AP-1 transcription factor subunit): Immunoprecipitaion, Luciferase reporter assay, qRT-PCR, Western blot (site UGUUGGUCGAUUCUGUGACGGU, CUAACCCCUUCCAGAUCACUGCCA); Immunoblot, Luciferase reporter assay, qRT-PCR; PMID 22198213, 23001043
- FOXP1 (forkhead box P1): Flow, Immunoblot, Luciferase reporter assay, Reporter assay;Western blot;Other (site UUGCACAGUACUGCAUGUUGAUUAUCACUGCCUUUACUCC, GUACUGCAUGUUGAUUAUCUGACGCUUUACUCC); Luciferase reporter assay, Western blot (site CACUGCC, CAAUTGA); PMID 20598588, 21460242
- FUT8 (fucosyltransferase 8): Luciferase reporter assay, qRT-PCR, Western blot; Flow, Immunofluorescence, Immunohistochemistry, Luciferase reporter assay, qRT-PCR, Western blot (site CCCAUAAGACAAACGUCUACA, CCCAUAAGACAAACACUGCCA); PMID 24130780, 27533464
- GALNT7 (polypeptide N-acetylgalactosaminyltransferase 7): Luciferase reporter assay, qRT-PCR, Western blot (site CACUGCC, CAC****); PMID 24482044
- GAS1 (growth arrest specific 1): Luciferase reporter assay, qRT-PCR, Western blot (site uuuaaaaaagcucug-caca-ugcca, uuuaaaaaacgucug-cugacgca); PMID 24220341
- GDF5 (growth differentiation factor 5): Luciferase reporter assay; PMID 27385596
- GFRA3 (GDNF family receptor alpha 3): Luciferase reporter assay, qRT-PCR, Western blot (site TAAGCACCCcactgccCTCAGA, TCCGGGCCCcactgccAGCGCC); PMID 28356515
- GRM7 (glutamate metabotropic receptor 7): Reporter assay;Proteomics; PMID 21566225
- HDAC1 (histone deacetylase 1): Reporter assay;Proteomics; Luciferase reporter assay, qRT-PCR, Western blot (site 5'CUGGCCUCAAGUGAGCCAAGAAACACUGCCUG3'); Immunofluorescence, Microarray, qRT-PCR, Western blot; Flow, Luciferase reporter assay, qRT-PCR, Western blot (site AAGUGAGCCAAGAAACACUGCCU); PMID 21566225, 23836017, 26035691, 28123637
- HDAC6 (histone deacetylase 6): Luciferase reporter assay, Western blotting, Microarray, qRT-PCR, Immunohistochemistry (IHC), Immunofluorescence, Flow cytometry (site ACCACACTGCCTGT......TGCCCACTGCCTGCT); PMID 38059122
- HMGB1 (high mobility group box 1): Luciferase reporter assay, qRT-PCR, Western blot; PMID 27456356
- HNF4A (hepatocyte nuclear factor 4 alpha): Luciferase reporter assay, qRT-PCR, Western blot (site CTAAGGGCCACATCCCACTGCCAC, TTCTCATGTTGAAGCCACTGCCTT); Luciferase reporter assay, Western blot (site cuaagggccacaucccacugcca, cuaagggccacaucccacagcca); Luciferase reporter assay (site CUAAGGGCCACAUCCCACUGCCA, UUCUCAUGUUGAAGCCACUGCCU); qRT-PCR, Western blot; PMID 20018894, 22232426, 23298640, 27135744
- HNF4G (hepatocyte nuclear factor 4 gamma): Luciferase reporter assay, Western blot; PMID 25878394
- HOTAIR (HOX transcript antisense RNA): Luciferase reporter assay, qRT-PCR (site CGGCUCGGGUCAGCCACTGCCC, CGGCUCGGGUCAGCCAGTAAC); ChIP-seq, Immunohistochemistry, Immunoprecipitaion, qRT-PCR, Western blot; PMID 23936419, 26136075
- IFNB1 (interferon beta 1): ELISA, Luciferase reporter assay, qRT-PCR (site CAACCGGCAGAUGCUGUUU); PMID 20130213
- IGF2BP3 (insulin like growth factor 2 mRNA binding protein 3): Immunohistochemistry, Luciferase reporter assay, qRT-PCR, Western blot (site uuuaaaaaaaAAAUCACUGCCu); PMID 28399871
- IL6R (interleukin 6 receptor): ChIP-seq, Immunofluorescence, qRT-PCR, Western blot (site AGGCAGUG); Luciferase reporter assay, qRT-PCR, Western blot (site UUUCUGCAGCACCCCCACUGCCU); Luciferase reporter assay (site GCAGCACCCCCACUGCCU, AGAUGCUUCUCACUGCCA); ChIP-seq, Immunofluorescence, qRT-PCR, Western blot, luciferasereporterassay (site UUUCUGCAGGCACCCCCACUGCCU); PMID 24642471, 25973020, 26091352, 32391256
- IMPA1 (inositol monophosphatase 1): Luciferase reporter assay (site GCAUCCCCUGCAGAGUCAGGACUGCUC, GCAUCCCCUGCAGAGUCAGGCGATGGC); PMID 22301190
- IMPDH2 (inosine monophosphate dehydrogenase 2): Luciferase reporter assay (site AUGAUGAGCUUGUGGCCAUCAUUGCCC, AUGAUGAGCUUGUGGCCAUCCGGUGGC); PMID 22301190
- INHBB (inhibin subunit beta B): Luciferase reporter assay, qRT-PCR, Western blot (site GACCGUCGGCAGCGCACGUGCAG); PMID 24446339
- JAG1 (jagged canonical Notch ligand 1): Luciferase reporter assay, qRT-PCR, Western blot (site AUUUGCCAUAGAGUACACUGCCU); Flow, Immunoblot, Luciferase reporter assay, Microarray, qRT-PCR; Flow, In situ hybridization, Luciferase reporter assay, Microarray, qRT-PCR, Western blot; PMID 20351093, 19398721, 24307639
- KCNH1 (potassium voltage-gated channel subfamily H member 1): Western blot; PMID 23569431
- KCNH2 (potassium voltage-gated channel subfamily H member 2): Luciferase reporter assay, qRT-PCR, Western blot; PMID 25355491
- KDM4A (lysine demethylase 4A): Immunohistochemistry, Luciferase reporter assay, qRT-PCR, Western blot; PMID 24802408
- KIT (KIT proto-oncogene, receptor tyrosine kinase): Luciferase reporter assay, Western blot; Luciferase reporter assay (site ACAGGAAGUGGGAAAACACGCCA, ACAGGAAGUGGGAAAA CCACCA A); PMID 24009080, 27056900
- KLB (klotho beta): Luciferase reporter assay (site uuccuugaaaaucauaccucaaaacugcca); PMID 22988100
- KLF12 (KLF transcription factor 12): ChIP-seq, Luciferase reporter assay, Next Generation Sequencing (NGS), pSILAC, qRT-PCR, Western blot (site CATCCCCACACTGCCT); PMID 26183718
- KLF4 (KLF transcription factor 4): Luciferase reporter assay, qRT-PCR, Western blot (site AGUGGAUGUGACCCACACUGCCA); Luciferase reporter assay, qRT-PCR, Western blot (site GTGGATATGACCCACACTGCCA, GTGGATATGACCC); PMID 24415058, 25362853
- L1CAM (L1 cell adhesion molecule): Luciferase reporter assay, qRT-PCR, Western blot; PMID 24497324
- LDHA (lactate dehydrogenase A): Reporter assay;Proteomics; Luciferase reporter assay (site ccaccucugacgcaccacugcca); PMID 21566225, 26902416
- LEF1 (lymphoid enhancer binding factor 1): Reporter assay;Proteomics; Luciferase reporter assay, Western blot, Microarray (site CACUGCCA); qRT-PCR, Western blot; Reporter assay;Proteomics, Luciferase reporter assay, Western blot, Microarray; PMID 21566225, 25587085, 28098757, 32102688
- MAGEA12 (MAGE family member A12): Immunohistochemistry, Luciferase reporter assay, qRT-PCR, Western blot (site CCAUCCAUUAGUUUCCACUGCCU, CCAUCCAUUAGUUUCCAAUACCU); PMID 21177782
- MAGEA2 (MAGE family member A2): Immunocytochemistry, Luciferase reporter assay, qRT-PCR, Western blot (site CCAUCCAUUAGCUUCCACUGCCU, CCAUCCAUUAGCUUCCAAUACCU); PMID 21177782
- MAGEA3 (MAGE family member A3): Immunocytochemistry, Luciferase reporter assay, qRT-PCR, Western blot (site GCAUCCCUUAGUUUCCACUGCCU, GCAUCCCUUAGUUUCCAAUACCU); PMID 21177782
- MAGEA6 (MAGE family member A6): Immunocytochemistry, Luciferase reporter assay, qRT-PCR, Western blot (site CCAUCCCUUAGUUUCCACUGCCU, CCAUCCCUUAGUUUCCAAUACCU); PMID 21177782
- MAP2K1 (mitogen-activated protein kinase kinase 1): qRT-PCR, Luciferase reporter assay, Western blot, Northern blot (site CUAGCCAGAGCCCUUCACUGCCA); PMID 20299489
- MCL1 (MCL1 apoptosis regulator, BCL2 family member): Luciferase reporter assay, Western blotting, qRT-PCR, ChIP-seq, In situ hybridization, ELISA (site AUGUAAUGGGGAAGAACUGCCC); PMID 34783292
- MDM4 (MDM4 regulator of p53): Luciferase reporter assay, qRT-PCR, Western blot (site CUCCACGUCUGAUAUCACUGCCA, CUCCACGUCUGAUAUCCCUGCCA); Immunohistochemistry, Luciferase reporter assay, qRT-PCR, Western blot (site GCAGUCCUGAGCUACUGCCC, GACCAAGGCCCUAGAAUUGUCA); PMID 22870278, 24532687
- MET (MET proto-oncogene, receptor tyrosine kinase): Luciferase reporter assay (site UCCAAUGGUUUUUUCACUGCCU, AAUUAGAUACUUGUCACUGCCU); Luciferase reporter assay; qRT-PCR, Western blot; Luciferase reporter assay, Western blot, Northern blot (site GUCCAAUGGUUUUUUCACUGCCU, GAAUUAGAUACUUGUCACUGCCU); Luciferase reporter assay, qRT-PCR, Western blot (site GAAUUAGAUACUUGUCACUGCCU, GUCCAAUGGUUUUUUCACUGCCU); Luciferase reporter assay, qRT-PCR, Western blot; Luciferase reporter assay (site UGUUAGGCCACAAAAACACUGCAC, AGAAUUAGAUACUUGUCACUGCCU); Immunofluorescence, qRT-PCR, Western blot; ELISA, Luciferase reporter assay, qRT-PCR; Flow, Immunofluorescence, In situ hybridization, qRT-PCR, Western blot; Immunohistochemistry, qRT-PCR, Western blot (site 5'GUCCAAUGGUUUUUUCACUGCCU3', 5'GAAUUAGAUACUUGUCACUGCCU3'); Flow, Luciferase reporter assay, qRT-PCR, Western blot (site GAAUUAGAUACUUGUCACUGCCU, GAAUUAGAUACUUGUCGACUGGU); Luciferase reporter assay, qRT-PCR, Western blot, Northern blot, Other, Immunofluorescence, ELISA, Flow, In situ hybridization, Immunohistochemistry; PMID 19461653, 18834857, 19006648, 19029026, 20309880, 19773441, 22457788, 22159222, 23970470, 24983493, 26313360, 26238271 and 2 more
- MTA2 (metastasis associated 1 family member 2): Reporter assay;Western blot;Other; PMID 20018894
- MYB (MYB proto-oncogene, transcription factor): qRT-PCR, Western blot, Luciferase reporter assay (site CUUAGCCUGUAGACAUGCUGCUA, UGGUUGAUAGCCAGUCACUGCCU); PMID 19584398
- MYC (MYC proto-oncogene, bHLH transcription factor): Luciferase reporter assay, Western blot, Reporter assay;Western blot;qRT-PCR;Microarray;Other; Luciferase reporter assay, qRT-PCR, Western blot; qRT-PCR, Western blot; Luciferase reporter assay (site AUUUAGCCAUAAUGUAAACUGCCU); Luciferase reporter assay, Western blot, qRT-PCR, Sequencing, Reporter assay;Western blot;qRT-PCR;Microarray;Other, Other, TRAP; PMID 19696787, 21294122, 21297663, 22159222, 25572695, 20212154
- MYCN (MYCN proto-oncogene, bHLH transcription factor): Luciferase reporter assay, Western blot (site UGUACUAAUUCUUACACUGCCU, AAAACUGGACAGUCACUGCCA); qRT-PCR, Western blot, Luciferase reporter assay; Luciferase reporter assay (site CAAAACUGGACAGUCACUGCCA, UGUACUAAUUCUUACACUGCCU); Luciferase reporter assay, Western blot (site CCACACGGACAGUCACUGCCA); Immunohistochemistry, Luciferase reporter assay, qRT-PCR, Western blot; Western blot; Luciferase reporter assay; Luciferase reporter assay, qRT-PCR, Western blot (site CACUGCC, CUGACGC); Luciferase reporter assay, Western blot, qRT-PCR, Immunohistochemistry, Other; PMID 18504438, 18505919, 19461653, 22020437, 22662276, 25348795, 27764804, 27836543, 21654684
